EC 3.2.1.107: protein-glucosylgalactosylhydroxylysine glucosidase

Class: Hydrolases (EC 3.-.-.-) > Glycosylases (EC 3.2.-.-) > Glycosidases, i.e. enzymes hydrolyzing O- and S-glycosyl compounds (EC 3.2.1.-)
Reaction catalysed:
- (5R)-5-O-[alpha-D-glucosyl-(1->2)-beta-D-galactosyl]-5-hydroxy-L-lysyl-[collagen] + H2O = (5R)-5-O-(beta-D-galactosyl)-5-hydroxy-L-lysyl-[collagen] + D-glucose
Rhea reactions: (5R)-5-O-[alpha-D-glucosyl-(1->2)-beta-D-galactosyl]-5-hydroxy-L-lysyl-[collagen] + H2O = (5R)-5-O-(beta-D-galactosyl)-5-hydroxy-L-lysyl-[collagen] + D-glucose (RHEA:11068)
Comments:
- The enzyme specifically hydrolyzes glucose from alpha-D-glucosyl-(1->2)-beta-D-galactosyl disaccharide units that are linked to hydroxylysine residues of collagen and collagen-like proteins.
- Acetylation of the epsilon-amino group of the glycosylated hydroxylysine abolishes activity.

Swiss-Prot proteins (5 in 5 organisms):
- Danio rerio (Zebrafish) (Brachydanio rerio): pgghg (A0JMP0)
- Dictyostelium discoideum (Social amoeba): pgghg (Q54KX5)
- Gallus gallus (Chicken): PGGHG (F1NZI4)
- Homo sapiens (Human): PGGHG (Q32M88)
- Mus musculus (Mouse): Pgghg (Q8BP56)
